Relations of Homo sapiens DDX51 in Comparative Toxicogenomics Database, through Pathway Commons
Gene-to-gene relations here were derived automatically, often by joining two papers through a shared chemical. They need not mean that one gene acts on the other.

DDX51 has its state changed by OGA.
DDX51 is affected by 17beta-estradiol [PMID 31614463]; FR900359 [PMID 37730182]; all-trans-retinoic acid [PMID 15498508, 33167477]; atrazine [PMID 22378314]; benzo[a]pyrene [PMID 27901495]; caffeine [PMID 35688186]; cisplatin [PMID 27594783]; crocidolite asbestos [PMID 29523930]; cyclosporin A [PMID 25562108]; enzyme inhibitor [PMID 23301498]; hydrogen peroxide [PMID 21179406]; ivermectin [PMID 32959892]; phenobarbital [PMID 19159669]; potassium dichromate [PMID 23718831]; ribonucleotide; sunitinib [PMID 31533062]; tamibarotene [PMID 15498508]; valproic acid [PMID 17292431, 25979313, 29154799].